Organism: Rickettsia bellii (strain RML369-C)

Sub-pathway: 5-aminolevulinate from glycine
Step 1 of 1: 5-aminolevulinate synthase, gene hemA (RBE_0631), UniProt Q1RIV2, EC 2.3.1.37
  succinyl-CoA + glycine + H(+) = 5-aminolevulinate + CO2 + CoA [RHEA:12921]
  Cofactors: pyridoxal 5'-phosphate

Sub-pathway: coproporphyrinogen-III from 5-aminolevulinate
Step 2 of 4: Porphobilinogen deaminase, gene hemC (RBE_0346), UniProt Q1RJN7, EC 2.5.1.61
  4 porphobilinogen + H2O = hydroxymethylbilane + 4 NH4(+) [RHEA:13185]
  Cofactors: dipyrromethane
  Evidence for the pathway: by sequence model
Step 4 of 4: Uroporphyrinogen decarboxylase, gene hemE (RBE_1429), UniProt Q1RGK4, EC 4.1.1.37
  uroporphyrinogen III + 4 H(+) = coproporphyrinogen III + 4 CO2 [RHEA:19865]
  Location: Cytoplasm
  Evidence for the pathway: by sequence model

Sub-pathway: protoporphyrinogen-IX from coproporphyrinogen-III (O2 route)
Step 1 of 1: Oxygen-dependent coproporphyrinogen-III oxidase, gene hemF (RBE_1380), UniProt Q1RGQ3, EC 1.3.3.3
  coproporphyrinogen III + O2 + 2 H(+) = protoporphyrinogen IX + 2 CO2 + 2 H2O [RHEA:18257]
  Cofactors: a divalent metal cation
  Location: Cytoplasm
  Evidence for the pathway: by sequence model

Pathway: protoporphyrin-IX biosynthesis (porphyrin-containing compound metabolism) in Rickettsia bellii (strain RML369-C).
